D-Xylonate (cpd00391) in ModelSEED biochemistry

formula C5H9O6, charge -1, mass 165.0; SMILES O=C([O-])[C@H](O)[C@H](O)[C@@H](O)CO; InChIKey QXKAIJAYHKCRRA-PZGQECOJSA-M

Synonyms: (2R,3R,4S)-2,3,4,5-tetrahydroxypentanoate; L-lyxonate

KEGG C00502; MetaCyc CPD0-1198; ChEBI 145753

Formed in:
- H2O + D-Xylonolactone => H+ + D-Xylonate (rxn01751, EC 3.1.1.68)
- H2O + D-Xylono-1,4-lactone => H+ + D-Xylonate (rxn01752, EC 3.1.1.68)
- H+ + 2-carboxy-L-threo-pentonate => CO2 + D-Xylonate (rxn55632)
Consumed in:
- D-Xylonate => H2O + 2-Dehydro-3-deoxy-D-pentonate (rxn01753, EC 4.2.1.82)
- D-Xylonate => H2O + 2-dehydro-3-deoxy-L-arabinonate (rxn42632)